A drug

## Properties
Formula: C23H26N2O5
Exact mass: 410.1842
Mol weight: 410.46

## Efficacy
Antihypertensive, Angiotensin-converting enzyme inhibitor

## Targets
ACE (CD143)

## Pathways of the targets
Renin-angiotensin system (hsa04614)

## Class
Cardiovascular agent
DG01925  Renin-angiotensin system inhibitor
DG01501  Angiotensin-converting enzyme inhibitor
DG03231  Antihypertensive
DG01501  Angiotensin-converting enzyme inhibitor

Name of this drug: Quinaprilat (USAN/INN)
KEGG drug D03773

## Classification
Drug groups > Cardiovascular agent > DG01925  Renin-angiotensin system inhibitor > DG01501  Angiotensin-converting enzyme inhibitor
Drug groups > Cardiovascular agent > DG03231  Antihypertensive > DG01501  Angiotensin-converting enzyme inhibitor
Target-based classification of drugs > Peptidases and inhibitors > Metallo peptidases > Family M2 > ACE (CD143)
Prodrugs [br08324.html]

## Comment
Same as: C21540

## Cross-references
CAS: 85441-60-7
PubChem: 17397862
LigandBox: D03773
